Organism: Leptothrix cholodnii SP-6
Source: RegPrecise 3
Regulator type: Transcription factor
Regulation mode: repressor
Size: 3 genes in 2 operons
Method: comparative genomics reconstruction; positions are relative to the first gene's start codon

Regulated operons:
- rpoH. Site: TTAGCACTCTCGAGGGTCGAGTGCTAA at -59 (score 6.9). Genes: rpoH (Lcho_3542): Heat shock response RNA polymerase sigma factor RpoH (Sigma 32).
- groS-groL. Site: TTAGCACTCGCCGGTGGTGAGTGCTAG at -96 (score 6.5). Genes: groS (Lcho_0482): Heat shock protein 60 family co-chaperone GroES; groL (Lcho_0483): Heat shock protein 60 family chaperone GroEL.

Regulon: HrcA regulon
Biological process: Heat shock response
Effector: Heat shock
Regulator family: HrcA
Regulator locus tag: Lcho_3487
Regulog: HrcA - Comamonadaceae
